Rasgef1b: innate immunity interactions
Curated in InnateDB. Organism: Mus musculus.

HRAS interacts with Rasgef1b (physical association). anti tag coimmunoprecipitation, epithelial cell, embryonic kidney cell line, PMID 20090772